Thiamine diphosphate biosynthesis in Kineococcus radiotolerans (strain ATCC BAA-149 / DSM 14245 / SRS30216)

Class: Cofactor biosynthesis

Sub-pathway: 4-methyl-5-(2-phosphoethyl)-thiazole from 5-(2-hydroxyethyl)-4-methylthiazole
Step 1 of 1: Hydroxyethylthiazole kinase, gene thiM (Krad_0852), UniProt A6W6A1, EC 2.7.1.50
  5-(2-hydroxyethyl)-4-methylthiazole + ATP = 4-methyl-5-(2-phosphooxyethyl)-thiazole + ADP + H(+) [RHEA:24212]
  Cofactors: Mg(2+)
  Function: Catalyzes the phosphorylation of the hydroxyl group of 4-methyl-5-beta-hydroxyethylthiazole (THZ).
  Evidence for the pathway: by sequence model

Sub-pathway: thiamine phosphate from 4-amino-2-methyl-5-diphosphomethylpyrimidine and 4-methyl-5-(2-phosphoethyl)-thiazole
Step 1 of 1: Thiamine-phosphate synthase, gene thiE (Krad_0853), UniProt A6W6A2, EC 2.5.1.3
  2-[(2R,5Z)-2-carboxy-4-methylthiazol-5(2H)-ylidene]ethyl phosphate + 4-amino-2-methyl-5-(diphosphooxymethyl)pyrimidine + 2 H(+) = thiamine phosphate + CO2 + diphosphate [RHEA:47844]
  2-(2-carboxy-4-methylthiazol-5-yl)ethyl phosphate + 4-amino-2-methyl-5-(diphosphooxymethyl)pyrimidine + 2 H(+) = thiamine phosphate + CO2 + diphosphate [RHEA:47848]
  4-methyl-5-(2-phosphooxyethyl)-thiazole + 4-amino-2-methyl-5-(diphosphooxymethyl)pyrimidine + H(+) = thiamine phosphate + diphosphate [RHEA:22328]
  Cofactors: Mg(2+)
  Function: Condenses 4-methyl-5-(beta-hydroxyethyl)thiazole monophosphate (THZ-P) and 2-methyl-4-amino-5-hydroxymethyl pyrimidine pyrophosphate (HMP-PP) to form thiamine monophosphate (TMP).
  Evidence for the pathway: by sequence model
